3-acetyldeoxynivalenol
Sus scrofa, Comparative Toxicogenomics Database, MeSH C043247

3-acetyldeoxynivalenol results in decreased expression of protein:
- BECN1, CCND1, CLDN1, CLDN4, CTNNB1, HSPA5, MYC, OCLN, TJP1, TJP2, TJP3 (PMID 37659622)

3-acetyldeoxynivalenol results in increased expression of protein:
- ATF6, BAX, CYCS, DDIT3, H2AX (PMID 37659622)

3-acetyldeoxynivalenol results in increased phosphorylation of protein:
- ERN1, MTOR (PMID 37659622)

3-acetyldeoxynivalenol results in increased cleavage of protein:
- CASP3 (PMID 37659622)

Interactions in context:
- Sirolimus inhibits the reaction [3-acetyldeoxynivalenol results in increased expression of ATF6 protein] (PMID 37659622)
- Sirolimus inhibits the reaction [3-acetyldeoxynivalenol results in increased cleavage of CASP3 protein] (PMID 37659622)
- Sirolimus inhibits the reaction [3-acetyldeoxynivalenol results in decreased expression of CLDN4 protein] (PMID 37659622)
- Sirolimus inhibits the reaction [3-acetyldeoxynivalenol results in increased expression of CYCS protein] (PMID 37659622)
- Sirolimus inhibits the reaction [3-acetyldeoxynivalenol results in increased expression of DDIT3 protein] (PMID 37659622)
- Sirolimus inhibits the reaction [3-acetyldeoxynivalenol results in increased phosphorylation of ERN1 protein] (PMID 37659622)
- Sirolimus inhibits the reaction [3-acetyldeoxynivalenol results in increased expression of H2AX protein] (PMID 37659622)
- Sirolimus inhibits the reaction [3-acetyldeoxynivalenol results in decreased expression of HSPA5 protein] (PMID 37659622)
- Sirolimus inhibits the reaction [3-acetyldeoxynivalenol results in increased phosphorylation of MTOR protein] (PMID 37659622)
- Sirolimus inhibits the reaction [3-acetyldeoxynivalenol results in decreased expression of OCLN protein] (PMID 37659622)
- Sirolimus inhibits the reaction [3-acetyldeoxynivalenol results in decreased expression of TJP2 protein] (PMID 37659622)

Effects on cell and tissue processes:
- 3-acetyldeoxynivalenol results in increased apoptotic process, in Intestines, Epithelial Cells, Cell Line (PMID 37659622)
- Sirolimus inhibits the reaction [3-acetyldeoxynivalenol results in increased apoptotic process], in Intestines, Epithelial Cells, Cell Line (PMID 37659622)
- 3-acetyldeoxynivalenol results in decreased cellular metabolic process, in Intestines, Epithelial Cells, Cell Line (PMID 37659622)
- 3-acetyldeoxynivalenol results in decreased establishment of endothelial intestinal barrier, in Intestines, Epithelial Cells, Cell Line (PMID 37659622)
- [3-acetyldeoxynivalenol results in decreased establishment of endothelial intestinal barrier] which results in increased transport of fluorescein isothiocyanate dextran, in Intestines, Epithelial Cells, Cell Line (PMID 37659622)
- [3-acetyldeoxynivalenol affects regulation of mitochondrial membrane potential] which results in increased membrane depolarization, in Intestines, Epithelial Cells, Cell Line, Mitochondria (PMID 37659622)
- 3-acetyldeoxynivalenol results in increased membrane depolarization, in Intestines, Epithelial Cells, Cell Line, Mitochondria (PMID 37659622)
- 3-acetyldeoxynivalenol affects mitotic cell cycle process, in Intestines, Epithelial Cells, Cell Line (PMID 37659622)
- [3-acetyldeoxynivalenol affects mitotic cell cycle process] which results in increased mitotic G1 phase, in Intestines, Epithelial Cells, Cell Line (PMID 37659622)
- 3-acetyldeoxynivalenol affects regulation of mitochondrial membrane potential, in Intestines, Epithelial Cells, Cell Line, Mitochondria (PMID 37659622)
